Pathway: AMP biosynthesis via salvage pathway
Organism: Xylella fastidiosa (strain Temecula1 / ATCC 700964)

Class: Purine metabolism

Sub-pathway: AMP from ADP
Step 1 of 1: Adenylate kinase, gene adk (PD_0222), UniProt Q87ES6, EC 2.7.4.3
  AMP + ATP = 2 ADP [RHEA:12973]
  Location: Cytoplasm
  Evidence for the pathway: by sequence model
